MNXR172176: alcohol dehydrogenase (nicotinoprotein)

Reaction: 3,4-dimethoxybenzaldehyde (MNXM2607) + 2-hydroxyacetophenone (MNXM9838) = (3,4-dimethoxyphenyl)methanol (MNXM730489) + phenylglyoxal (MNXM75004)
Mass and charge balanced.
EC numbers: 1.1.99.36 (alcohol dehydrogenase (nicotinoprotein))

The same reaction in each source database:
- SABIO-RK 14286: Veratryl alcohol + Phenylglyoxal = Veratraldehyde + 2-Hydroxyacetophenone
